# 2-oxospirilloxanthin,reduced-ferredoxin:oxygen oxidoreductase (2-oxospirilloxanthin-2-one-forming)
KEGG reaction R07526

Equation:
2-Ketospirilloxanthin + 2 Oxygen + 4 Reduced ferredoxin + 4 H+ <=> 2,2'-Diketospirilloxanthin + 3 H2O + 4 Oxidized ferredoxin

Compounds:
- H2O (C00001, H2O)
- Oxygen (C00007, O2)
- H+ (C00080, H)
- Reduced ferredoxin (C00138)
- Oxidized ferredoxin (C00139)
- 2-Ketospirilloxanthin (C15884, C42H58O3)
- 2,2'-Diketospirilloxanthin (C15885, C42H56O4)

Substrate-product pairs:
- 2-Ketospirilloxanthin / 2,2'-Diketospirilloxanthin (RC02084)

Pathways:
- Carotenoid biosynthesis (map00906)
- Metabolic pathways (map01100)
- Biosynthesis of secondary metabolites (map01110)

Enzymes:
- spheroidene monooxygenase (EC 1.14.15.9)

Orthologs:
- spheroidene monooxygenase (crtA, K09847)

Cross-references:
- RHEA: 33038
